SCP2 (Homo sapiens): relations recorded in Comparative Toxicogenomics Database
Gene-to-gene relations here were derived automatically, often by joining two papers through a shared chemical. They need not mean that one gene acts on the other.

SCP2 has its expression controlled by FGF2 [PMID 37664457].
SCP2 is affected by 17beta-hydroxy-17-methylestra-4,9,11-trien-3-one [PMID 17440980]; 4,4'-sulfonyldiphenol [PMID 34186270]; Bisphenol B [PMID 34186270]; GW 4064 [PMID 30611723]; Lactic Acid [PMID 30851411]; N(alpha)-methyl-L-tryptophan [PMID 31054353]; N-Nitrosopyrrolidine [PMID 32234424]; O-methyleugenol [PMID 32234424]; Rosiglitazone [PMID 25572481]; aflatoxin B1 [PMID 20106945]; aristolochic acid A [PMID 33212167]; atazanavir sulfate [PMID 33819548]; atrazine [PMID 22378314]; benzo[a]pyrene [PMID 27901495, 32234424]; benzo[e]pyrene [PMID 30157460]; bilirubin IXalpha [PMID 20196124]; bisphenol A [PMID 30903817, 34186270, 37567409]; bisphenol F [PMID 34186270]; caffeine [PMID 35688186]; capsaicin [PMID 18533110]; chenodeoxycholic acid [PMID 33819548]; cobalt dichloride [PMID 19320972]; copper(II) sulfate [PMID 16973896, 19549813]; cyclosporin A [PMID 19770486, 20106945, 25562108, 33819548]; deoxycholic acid [PMID 33819548].
SCP2 is affected by dicrotophos [PMID 28302478]; doxorubicin [PMID 29803840]; ethanol [PMID 20621659]; fonofos [PMID 22847954]; glycochenodeoxycholic acid [PMID 33819548]; glycocholic acid [PMID 33819548]; glycodeoxycholic acid [PMID 33819548]; ivermectin [PMID 32959892]; kojic acid [PMID 16595896]; methapyrilene [PMID 30157460]; nefazodone [PMID 33819548]; nevirapine [PMID 26626330]; oleic acid [PMID 30611723]; paracetamol [PMID 17093179, 29067470, 33819548]; parathion [PMID 22847954]; pentanal [PMID 26079696]; perfluorononanoic acid [PMID 32588087]; perfluorooctane-1-sulfonic acid [PMID 27153767]; ritonavir [PMID 26626330]; rotenone [PMID 33512557]; sodium arsenite [PMID 29301061]; sunitinib [PMID 31533062]; terbufos [PMID 22847954]; tert-butyl hydroperoxide [PMID 15336504]; titanium dioxide [PMID 34973136].
SCP2 is affected by uranium atom [PMID 15672453]; valproic acid [PMID 23179753, 27188386].